# HIV protease inhibitor
KEGG drug group DG01647

## Class
  Antiviral
  DG03107  Anti-HIV agent

## Members
  Saquinavir
  D00429  Saquinavir (JAN/USP/INN)
  D01160  Saquinavir mesylate (USP); Saquinavir mesilate (JAN)
  Indinavir
  C07051  Indinavir
  D03833  Indinavir (USAN)
  D00897  Indinavir sulfate (USP)
  D02861  Indinavir sulfate ethanolate (JAN)
  D00427  Ritonavir (JAN/USP/INN)  <JP/US>
  Nelfinavir
  D08259  Nelfinavir (INN)
  D00899  Nelfinavir mesylate (USAN/INN); Nelfinavir mesilate (JAN)  <US>
  D00894  Amprenavir (JAN/USAN/INN)
  Fosamprenavir
  D02497  Fosamprenavir (INN)
  D02867  Fosamprenavir calcium hydrate (JAN)
  D03835  Fosamprenavir calcium (USAN)  <US>
  D03837  Fosamprenavir sodium (USAN)
  Atazanavir
  D07471  Atazanavir (INN)
  D01276  Atazanavir sulfate (JAN/USAN)  <US>
  Tipranavir
  D08605  Tipranavir (INN)  <US>
  D03843  Tipranavir disodium (USAN)
  Darunavir
  D03656  Darunavir (USAN/INN)  <US>
  D06478  Darunavir ethanolate (JAN)  <JP/US>
  D12637  Darunavir hydrate  <US>
  D12752  Darunavir propylene glycolate  <US>
  D02498  Lopinavir and ritonavir  <JP/US>
  D01425  Lopinavir (JAN/USP/INN)
  D03253  Brecanavir (USAN)
  D03839  Droxinavir hydrochloride (USAN)
  D03840  Palinavir (USAN/INN)
  D03842  Telinavir (USAN/INN)
  D05538  Mozenavir (INN)

## Comment
  ATC code: J05AE
